Regulon: TtrR regulon
Species: Serratia proteamaculans 568
Database: RegPrecise 3
Biological process: Tetrathionate reduction
Effector: Tetrathionate
Regulator family: LuxR
Regulator locus tag: Spro_1065
Regulog: TtrR - Enterobacteriales
Regulator type: Transcription factor
Regulation mode: activator
Size: 5 genes in 2 operons
Method: comparative genomics reconstruction; positions are relative to the first gene's start codon

Regulated operons:
Operon ttrS-ttrR
  Site: AATATTGTGGTTTACCACATTCCC at -85 (score 6.5)
  ttrS (Spro_1066): Tetrathionate reduction sensor protein TtrS
  ttrR (Spro_1065): Tetrathionate reduction response regulator protein TtrR, LuxR family
Operon ttrB-ttrC-ttrA
  Site: GGGAATGTGGTAAACCACAATATT at -92 (score 6.5)
  ttrB (Spro_1067): Tetrathionate reductase, subunit B
  ttrC (Spro_1068): Tetrathionate reductase subunit C
  ttrA (Spro_1069): Tetrathionate reductase subunit A
